MNXR179337: Fumarase

Reaction: (S)-malate (MNXM1107192) [side 1] = fumarate (MNXM737340) [side 1] + H2O (WATER) [side 2]
Mass and charge balanced. Transport between compartments.
Compounds:
- (S)-malate (MNXM1107192; chebi:15589), C4H4O5, charge -2, SMILES O=C([O-])C[C@H](O)C(=O)[O-]
- fumarate (MNXM737340; chebi:29806), C4H2O4, charge -2, SMILES O=C([O-])/C=C/C(=O)[O-]
- H2O (WATER; mnx:WATER), H2O, charge 0, SMILES [H]O[H]

The same reaction in each source database:
- ModelSEED rxn30674 (Fumarase): H2O [inside] + Fumarate [outside] = L-Malate [outside]
